carotenoid isomerooxygenase
Rhea reaction RHEA:33931

Enzyme classification: EC 1.13.11.65, carotenoid isomerooxygenase
Equation: all-trans-zeaxanthin + O2 = (3R)-11-cis-3-hydroxyretinal + (3R)-all-trans-3-hydroxyretinal
Left side:
- all-trans-zeaxanthin [zeaxanthin]: CHEBI:27547; formula C40H56O2, charge 0; SMILES CC1=C(/C=C/C(C)=C/C=C/C(C)=C/C=C/C=C(C)/C=C/C=C(C)/C=C/C2=C(C)C[C@@H](O)CC2(C)C)C(C)(C)C[C@H](O)C1
- O2 [dioxygen]: CHEBI:15379; formula O2, charge 0; SMILES O=O
Right side:
- (3R)-11-cis-3-hydroxyretinal: CHEBI:66898; formula C20H28O2, charge 0; SMILES CC1=C(/C=C/C(C)=C/C=C\C(C)=C\C=O)C(C)(C)C[C@H](O)C1
- (3R)-all-trans-3-hydroxyretinal: CHEBI:52228; formula C20H28O2, charge 0; SMILES CC1=C(/C=C/C(C)=C/C=C/C(C)=C/C=O)C(C)(C)C[C@H](O)C1
Reaction SMILES (left to right): CC1=C(/C=C/C(C)=C/C=C/C(C)=C/C=C/C=C(C)/C=C/C=C(C)/C=C/C2=C(C)C[C@@H](O)CC2(C)C)C(C)(C)C[C@H](O)C1.O=O>>CC1=C(/C=C/C(C)=C/C=C\C(C)=C\C=O)C(C)(C)C[C@H](O)C1.[H]C(=O)/C=C(C)/C=C/C=C(C)/C=C/C1=C(C)C[C@@H](O)CC1(C)C
Status: approved, chemically balanced.
Gene Ontology function: GO:0106422 carotenoid isomerooxygenase activity
Cross-references: MetaCyc RXN-13355; KEGG R10192

Enzymes curated in Swiss-Prot (2 proteins, 2 organisms):
- Drosophila melanogaster (Fruit fly): ninaB, Carotenoid isomerooxygenase (Q9VFS2; experimental; PMID:10766819, PMID:19889630)
- Galleria mellonella (Greater wax moth): ninaB, Carotenoid isomerooxygenase (A8Y9I2; experimental; PMID:19020100)

Literature: PMID:19020100, PMID:10766819
